Steps in the LDLR metabolic pathway
Lowering serum lipids via PCSK9-targeting drugs: current advances and future perspectives. Ni-ya He, et al. Acta Pharmacol Sin. 2017 Mar;38(3):301-311. PMC5342665, Figure 1

Steps in the LDLR metabolic pathway. After LDL binds to the LDLR at the cell membrane, the LDLR-LDL complex undergoes endocytosis. Within the endosome, LDL dissociates from the LDLR. The LDL then enters the lysosome where it is degraded, and the LDLR is recycled to the cell surface. The LDLR metabolic pathway under PCSK9 regulation. Secreted PCSK9 binds to the LDLR at the cell surface, and the PCSK9-LDLR complex is endocytosed, thereby promoting its lysosomal degradation. PCSK9-targeted therapies include mAbs, adnectins, and mimetic peptides (which block the interaction between PCSK9 and the LDLR), CRISPR/Cas9 genome editing technology, antisense oligonucleotides (ASOs), siRNAs and small molecules (which inhibit PCSK9 expression), and drugs that interfere with PCSK9 secretion from the ER.

Possible Homo sapiens genes, matched automatically to the figure's text: PCSK9, LDLR, LRP1, SEC24A
